UMP biosynthesis via salvage pathway in Streptococcus pyogenes serotype M1

Class: Pyrimidine metabolism

Sub-pathway: UMP from uracil
Step 1 of 1: Uracil phosphoribosyltransferase, gene upp (SPy_0392), UniProt P67400, EC 2.4.2.9
  UMP + diphosphate = 5-phospho-alpha-D-ribose 1-diphosphate + uracil [RHEA:13017]
  Cofactors: Mg(2+)
  Regulation: Allosterically activated by GTP.
  Evidence for the pathway: by sequence model

Sub-pathway: UMP from uridine
Step 1 of 1: Uridine kinase, gene udk (SPy_1368), UniProt P67415, EC 2.7.1.48
  uridine + ATP = UMP + ADP + H(+) [RHEA:16825]
  cytidine + ATP = CMP + ADP + H(+) [RHEA:24674]
  Location: Cytoplasm
  Evidence for the pathway: by sequence model
